CMP-3-deoxy-D-manno-octulosonate biosynthesis in Haemophilus influenzae (strain 86-028NP)

Class: Nucleotide-sugar biosynthesis

Sub-pathway: CMP-3-deoxy-D-manno-octulosonate from 3-deoxy-D-manno-octulosonate and CTP
Step 1 of 1: 3-deoxy-manno-octulosonate cytidylyltransferase, gene kdsB (NTHI0068), UniProt Q4QPI6, EC 2.7.7.38
  3-deoxy-alpha-D-manno-oct-2-ulosonate + CTP = CMP-3-deoxy-beta-D-manno-octulosonate + diphosphate [RHEA:23448]
  Location: Cytoplasm
  Evidence for the pathway: by sequence model
